Predicted human protein complexes, hu.MAP 2.0, confidence level 3 of 5 (1 is the highest)

Complex 05457: FADD, IL37
Complex 05473: ATP6V1C1, STRADB, CAB39L, CAB39
Complex 05475: MUS81, EME1
Complex 05481: STRIP1, SLMAP, STRN4, STRN3, MOB4, STRN
Complex 05490: YARS1, APEX1
Complex 05492: CXorf58, HOXA1
Complex 05506: TRIP11, EXOC3
Complex 05508: NDUFA12, NDUFS6
Complex 05511: PTPN21, PARD6B, PARD3
Complex 05518: ZNF444, ZNF446, SCAND1, ZNF174, ZNF397
Complex 05528: FKBP1A, TAGLN2, TAGLN3, SUMO3, FABP3, TAGLN, SOD1
Complex 05530: CCDC12, ZNF830, CRNKL1, CWC15, BCAS2, PLRG1, BUD31, CDC40, XAB2, ISY1, SNW1, PPIE, SYF2, ESS2, AQR
Complex 05532: MYH8, TLE3, MYH1, MYH2
Complex 05534: TTLL12, PBDC1
Complex 05538: ABCC4, SH2D5, PDZK1, FRYL
Complex 05542: MYBBP1A, DDX21
Complex 05544: NUP98, RAE1
Complex 05550: NAA10, NAA15, HYPK
Complex 05552: PABPC4, LARP1
Complex 05560: AHCTF1, NUP133
Complex 05561: UQCC2, UQCC1
Complex 05562: KHDRBS2, KHDRBS3
Complex 05589: RALGAPA2, RALGAPA1, NKIRAS2, RALGAPB, GFOD2, GFOD1
Complex 05603: ASB9, ELOC
Complex 05621: TRABD, NME2
Complex 05624: METTL21A, HSPA8, PRKDC, YARS1, CNBP
Complex 05625: ATP6V1G2, ATP6V1G1, ATP6V1E1, ATP6V1B1, ATP6V1E2, ATP6V1C2, ATP6V1F, ATP6V1D
Complex 05632: NUDT21, CPSF6, TXNL1, CPSF7
Complex 05635: ETFRF1, ETFB, ETFA
Complex 05651: METTL2B, METTL2A
Complex 05669: CSNK2A2, CSNK2A1, CSNK2B, NKAPD1
Complex 05674: NEFM, DES, VIM
Complex 05678: CDKN2AIPNL, CDKN2AIP, XRN2, RBMX, TMPO
Complex 05680: ZNF581, ZNF524, ADNP
Complex 05681: RTN4IP1, PPTC7
Complex 05714: TXNDC16, FOXRED2
Complex 05716: ZNF490, ZNF44
Complex 05719: EIF4EBP2, EIF4EBP1, EIF4G3, ANGEL1, EIF4E
Complex 05727: EBNA1BP2, GTPBP4, BRIX1, FTSJ3, RRP15, DDX24, RBM28, RBM34, NOP56, RPF2, DKC1, PUM3, NOP2, NIFK, NSA2, NIP7, RRS1
Complex 05734: PABPC1, PABPC4, LARP1